SERPINE2 (serpin peptidase inhibitor, clade E (nexin, plasminogen activator inhibitor type 1), member 2)
Signalling relations curated in SPIKE. Organism: Homo sapiens.

- Interacts with: COL4A6 (IP) [PMID 16189514]